MNXR149062: beta-ketoacyl-[acyl-carrier-protein] synthase I

Reaction: CO2 (MNXM13) + 3-Oxooctanoyl-[acp] (MNXM728609) + acyl carrier protein = Hexanoyl-[acp] (MNXM728619) + Malonyl-[acyl-carrier protein] (MNXM731938)
Not balanced or not checked.
Compounds:
- CO2 (MNXM13; chebi:16526), CO2, charge 0, SMILES O=C=O
- 3-Oxooctanoyl-[acp] (MNXM728609; chebi:1646), C8H13O2S*, charge 0, SMILES [*]SC(=O)CC(=O)CCCCC
- acyl carrier protein (named as in the source reaction)
- Hexanoyl-[acp] (MNXM728619; chebi:5704), C6H11OS*, charge 0, SMILES [*]SC(=O)CCCCC
- Malonyl-[acyl-carrier protein] (MNXM731938; sabiorkM:5446), C3H3O4*, charge 0, SMILES [*]OC(=O)CC(=O)O
EC numbers: 2.3.1.41 (beta-ketoacyl-[acyl-carrier-protein] synthase I)

The same reaction in each source database:
- SABIO-RK 4595: Malonyl-[acyl-carrier protein] + Hexanoyl-[acp] = CO2 + Holo-[acyl-carrier protein] + 3-Oxooctanoyl-[acp]
